Pathway figure: BC-derived CAV1 promoting BC lung metastasis
Paper: Breast cancer-derived CAV1 promotes lung metastasis by regulating integrin α6β4 and the recruitment and polarization of tumor-associated neutrophils. Qing Lin, et al. Int J Biol Sci. 2024;20(14). PMC11528463, F7
Automatic matches of the figure's words to Homo sapiens gene names (unchecked): CAV1, SFTPC, SRC, CCL2, TLR4, NLRP3, MMP9

Caption: Mechanisms of BC-derived CAV1 promoting BC lung metastasis. CAV1 in BC cells promotes integrin α6β4 expression through activation of the Src/FAK pathway, which supports internalization of BC-derived sEVs by lung epithelial cells to enhance lung metastasis, while CAV1 on sEVs promotes neutrophil recruitment in the lung through activation of the TLR4-NF-κB -IL-6/CCL2, and drives N2-type polarization of neutrophils through activation of the TLR4/NF-κB/NLRP3 signaling pathway, and furthermore, CAV1 on sEVs facilitates lung angiogenesis. The figure is created by Biorender.com
